# Nsf-Stx1a-Napg complex
Organism: Rattus norvegicus
Source: CORUM 5.0

Subunits:
- Napg
- Nsf
- Stx1a